E3 ubiquitin ligase: Det1#Cop1
Species: Mus musculus
Database: UbiBrowser, known E3 ligase substrates
Description: E3 family: Other

Substrates (1):
- Crtc2 (CREB regulated transcription coactivator 2): PMID 22199232
